Zfp449 (MGI:MGI:1925869)
GO-CAM causal activity model. Organism: Mus musculus.

Annotated activities:
- Zfp449 acts causally upstream of or within spermatogonial cell division [PMID 25546433]